Schematic representation of the signalling pathways and molecular mechanisms involved in the anti-proliferative and anti-migratory effects of folate on homocysteine-treated RASMC
Molecular mechanisms underlying the anti-proliferative and anti-migratory effects of folate on homocysteinechallenged rat aortic smooth muscle cells. Ying Chou, et al. Br J Pharmacol. 2013 Aug;169(7):1447-1460. PMC3724103, F7

Schematic representation of the signalling pathways and molecular mechanisms involved in the anti-proliferative and anti-migratory effects of folate on homocysteine-treated RASMC. Both homocysteine and folate treatment increased p21 and p27 induction through a Src-Erk-dependent pathway, whereas their differential effects on AKT1 (de)phosphorylation caused different outcomes in the cytosol-nuclear distribution of p21 and p27. The increased nuclear fraction of p21 and p27 induced by AKT1 inactivation resulting from folate treatment contributed to the anti-proliferative effect in RASMC. By contrast, activation of AKT1 following homocysteine treatment increased p21 and p27 phosphorylation, resulting in their increased cytosolic sequestration and increased phosphorylation of p190RhoGAP. This contributed to RhoA inactivation, leading to the pro-migratory effect of homocysteine on RASMC. Folate treatment prevented the effects of homocysteine by activating RhoA through the inhibition of AKT1-mediated signalling pathways.

Candidate Homo sapiens genes, from OCR of the figure and alias matching: IFI27, PSMD9, ZNRD2, DCTN6, TMED7, H3P23, MAPK3, CDKN1A, TCEAL1, NSG1, H3P16, RHOA, PTK2
